Caption: Proposed biosynthetic pathway for DIP showing the four key enzymatic activities. Based on similar transformations in other organisms, cofactors are indicated for several of the steps.
Paper: Biosynthesis of Di-myo-Inositol-1,1′-Phosphate, a Novel Osmolyte in Hyperthermophilic Archaea. Liangjing Chen, et al. J Bacteriol. 1998 Aug;180(15):3785-3792. PMC107359, F1
Pathway figure: Proposed biosynthetic pathway for DIP showing the four key enzymatic activities
